XMP biosynthesis via salvage pathway in Rhodopseudomonas palustris (strain HaA2)

Class: Purine metabolism

Sub-pathway: XMP from xanthine
Step 1 of 1: Xanthine-guanine phosphoribosyltransferase, gene gpt (RPB_3213), UniProt Q2IV51, EC 2.4.2.-, 2.4.2.22
  guanine + 5-phospho-alpha-D-ribose 1-diphosphate => GMP + diphosphate [RHEA:25424]
  xanthine + 5-phospho-alpha-D-ribose 1-diphosphate => XMP + diphosphate [RHEA:10800]
  hypoxanthine + 5-phospho-alpha-D-ribose 1-diphosphate => IMP + diphosphate [RHEA:17973]
  Cofactors: Mg(2+)
  Location: Cell inner membrane; Peripheral membrane protein
  Evidence for the pathway: by sequence model
